Deleted entry
EC 1.99.1.8
Class: Oxidoreductases > Other enzymes using O2 as oxidant (deleted subclass) > Hydroxylases (now covered by EC 1.14)

## Comment
- Deleted entry: steroid 6beta-hydroxylase

## History
- EC 1.99.1.8 created 1961, deleted 1965
